# 7beta,12alpha-Dihydroxykaurenolide
KEGG compound C09081

Properties
Formula: C20H28O4
Exact mass: 332.1988
Mol weight: 332.43

Classification
Lipids > PR  Prenol lipids > PR01 Isoprenoids > PR0104 C20 isoprenoids (diterpenes) > PR010413 Kaurane and phyllocladane diterpenoids
Phytochemical compounds > Terpenoids > Diterpenoids (C20) > Kaurenes

Cross-references
CAS: 62107-03-3
PubChem: 11273
ChEBI: 2296
KNApSAcK: C00003421
J-GLOBAL: J2.768.051H
